A compound

[Properties]
Formula: C4H8FNO3
Exact mass: 137.0488
Mol weight: 137.11

[Reactions]
L-Threonine + Fluoroacetaldehyde <=> Acetaldehyde + this compound (R07247, EC 2.2.1.8)

This compound is 4-Fluoro-L-threonine.
KEGG compound C15533

[Cross-references]
PubChem: 17396525
NIKKAJI: J663.929A
